S-benzyl-L-cysteine sulfoxide (cpd23444) in ModelSEED biochemistry

formula C10H13NO3S, charge 0, mass 227.0; SMILES [NH3+][C@@H](CS(=O)Cc1ccccc1)C(=O)[O-]; InChIKey OBQBHBOGTLPNJM-HJULIUOESA-N

Synonyms: petiveriin

MetaCyc CPD-12486

Consumed in:
- H2O + S-benzyl-L-cysteine sulfoxide <=> NH3 + Pyruvate + PMSA (rxn21911)
- S-benzyl-L-cysteine sulfoxide <=> Dehydroalanine + PMSA (rxn44843)